Aging_Phenotypes (Virtual Cell model, repository virtualcell/vcdb)

cloned from 'Aging_Study_High_IGF_Low_IL6' owned by user mblinov
cloned from 'Aging_Study_Quadrant1_2021_a_mortality_simplified_copy' owned by user nathan_schaumburger
cloned from 'Aging_Study_Quadrant1_2021_a_mortality_simplified' owned by user mblinov
cloned from '705' owned by user pallyjoel
cloned from '2012-06-08-SampleBistab' owned by user mblinov
cloned from '2012-05-17-SampleBistab' owned by user pallyjoel
cloned from '2012-05-01-bistab' owned by user mblinov
cloned from '2012-04-24-bistab' owned by user pallyjoel
cloned from '2012-04-05-bistab' owned by user mblinov


Species
- IL6: initial 0.00314
- IGF1: initial 107.8
- Deceased: initial 0
- Mobility_Disability: initial 0
- Mobile: initial 0

Reactions
1. prod_IGF1: (nothing) => IGF1
   modifier: IL6 (lowers the rate)
   rate = (kp_IGF1 / (1.0 + (ks_IL6 * (IL6 ^ 2.0))))
   in Blood
2. deg_IL6: IL6 => (nothing)
   rate = (kd_IL6 * IL6)
   in Blood
3. deg_IGF1: IGF1 => (nothing)
   rate = (kd_IGF * IGF1)
   in Blood
4. MD -> M: Mobility_Disability <=> Mobile
   modifier: IGF1
   rate = (k_gain * Mobility_Disability * IGF1)
   in Blood
5. M -> MD: Mobile <=> Mobility_Disability
   modifier: IL6
   rate = (k_loss * Mobile * IL6)
   in Blood
6. MD -> D: Mobility_Disability <=> Deceased
   rate = (((k_extra * k_mort) * (2.718281828459 ^ (k_longevity * t))) * Mobility_Disability)
   in Blood
7. prod_ILG6: (nothing) => IL6
   modifier: IGF1 (lowers the rate)
   rate = (kp_IL6 / (1.0 + (ks_IGF * (IGF1 ^ 2.0))))
   in Blood
8. M -> D: Mobile <=> Deceased
   rate = ((k_mort * (2.718281828459 ^ (k_longevity * t))) * Mobile)
   in Blood

Parameters
k_loss = 0 s-1.uM-1; k_gain = 0; kp_IGF1 = 20; kd_IGF = 0.05 s-1; kp_IL6 = 0.0008; kd_IL6 = 0.033 s-1; ks_IGF = 0.000577728; ks_IL6 = 286267; k_mort = 0; k_longevity = 0.004 s-1; k_extra = 2.5